Organism: Klebsiella variicola (strain 342) (Klebsiella pneumoniae)

Sub-pathway: S-adenosylmethioninamine from S-adenosyl-L-methionine
Step 1 of 1: S-adenosylmethionine decarboxylase proenzyme, gene speD (KPK_4612), UniProt B5Y1R2, EC 4.1.1.50
  S-adenosyl-L-methionine + H(+) = S-adenosyl 3-(methylsulfanyl)propylamine + CO2 [RHEA:15981]
  Cofactors: pyruvate
  Function: Catalyzes the decarboxylation of S-adenosylmethionine to S-adenosylmethioninamine (dcAdoMet), the propylamine donor required for the synthesis of the polyamines spermine and spermidine from the diamine putrescine.
  Evidence for the pathway: by sequence model

Pathway: S-adenosylmethioninamine biosynthesis (amine and polyamine biosynthesis) in Klebsiella variicola (strain 342) (Klebsiella pneumoniae).
